Caption: Model for Recruitment to the under Light Stress and Its Influence on Surface Area/Volume.(A) The three-dimensional cut-away representation of a illustrates the periphery composed of amphiphilic glycerolipids surrounding a nonpolar interior. The differential ultrastructures of the in response to 5× light stress in the wild type (wt) and k1 k3 genotypes are depicted.(B) Recruitment of biosynthetic enzymes and photosystem metabolites to the occur simultaneous with increasing number of in k1 k3 chloroplasts. Because the protein has never been identified elsewhere in the plastid, we propose that it is synthesized de novo in response to the increased chlorophyll turnover of k1 k3 light-stressed leaves.
Paper: Loss of Plastoglobule Kinases ABC1K1 and ABC1K3 Causes Conditional Degreening, Modified Prenyl-Lipids, and Recruitment of the Jasmonic Acid Pathway. Peter K. Lundquist, et al. Plant Cell. 2013 May;25(5):1818-1839. PMC3694708, F11
Pathway figure: Model for Recruitment to the  under Light Stress and Its Influence on Surface Area/Volume.(A) The three-dimensional cut-away representation of a  illustrates the  periphery composed of amphiphilic glycerolipids surrounding a nonpolar interior
